PMID:31848688 Rbp2 Rnor
Organism: Rattus norvegicus
Type: Gene Ontology causal activity model

Activities:
1. transmembrane transporter binding, enabled by Rbp2 [PMID 31848688]
2. protein-macromolecule adaptor activity, enabled by Rimbp2 [PMID 31848688]

Gene products: Rbp2, Rimbp2